N-dodecanoyl-sphing-4-enine-1-phosphate (cpd40338) in ModelSEED biochemistry

formula C30H58NO6P, charge -2; SMILES CCCCCCCCCCCCC/C=C/[C@@H](O)[C@H](COP(=O)([O-])[O-])NC(=O)CCCCCCCCCCC; InChIKey KXEMZGPJXBKYJP-VARSQMIESA-L

Synonyms: (2S,3R,4E)-2-(dodecanoylamino)-3-hydroxyoctadec-4-en-1-yl phosphate; CerP(d18:1/12:0); N-(dodecanoyl)sphing-4-enine-1-phosphate; N-dodecanoylsphing-4-enine-1-phosphate; N-lauroylsphing-4-enine-1-phosphate(2-); N-lauroylsphingosine 1-phosphate(2-)

ChEBI 72960

Formed in:
- N-dodecanoyl-sphing-4-enine-1-phosphate [inside] <=> N-dodecanoyl-sphing-4-enine-1-phosphate [outside] (rxn52139)